Organism: Bacillus cereus (strain ZK / E33L)

Sub-pathway: CTP from cytidine
Step 1 of 3: Uridine kinase, gene udk (BCE33L4124), UniProt Q634G4, EC 2.7.1.48
  uridine + ATP = UMP + ADP + H(+) [RHEA:16825]
  cytidine + ATP = CMP + ADP + H(+) [RHEA:24674]
  Location: Cytoplasm
  Evidence for the pathway: by sequence model

Pathway: CTP biosynthesis via salvage pathway (pyrimidine metabolism) in Bacillus cereus (strain ZK / E33L).
